Pathway figure: UPR activation in the spinal cord from an X-ALD mouse model
Paper: Tauroursodeoxycholic bile acid arrests axonal degeneration by inhibiting the unfolded protein response in X-linked adrenoleukodystrophy. Nathalie Launay, et al. Acta Neuropathol. 2017;133(2):283-301. PMC5250669, Fig. 7
Possible Homo sapiens genes, matched automatically to the figure's text: ABCD1, XBP1, ATF6, EIF2A, ATF4, HERPUD1, EDEM2

Caption: Mechanisms of UPR activation in the spinal cord from an X-ALD mouse model. Representation of the ER stress response following excess VLCFA due to the lack of ABCD1 function in the X-ALD mouse model. Prior to disease onset (at 12 months), the PERK/P-eIF2α/ATF4 pathway is activated. It is central for translational control but also for the activation of ATF6 during ER stress, and as a consequence, is critical for the transcription of its target genes, including those involved in protein folding or the ERAD. Oxidative stress produced by excess VLCFA and possibly also ER membrane lipid perturbations induced by accumulation of these fatty acids could induce PERK activation independently of unfolded protein formation. This would constitute an adaptive mechanism, allowing the cell to engage ER folding and the ERAD machinery response. Both antioxidant and TUDCA treatments of X-ALD mice prevent ER stress activation and halt subsequent axonal neurodegeneration
